MNXR108556: 2-butyne-1,4-diol:NAD+ 1-oxidoreductase

Reaction: NADH (MNXM10) + H(+) (MNXM1) + 4-hydroxy-2-butynal (MNXM3861) = 2-butyne-1,4-diol (MNXM3935) + NAD(+) (MNXM8)
Mass and charge balanced.
EC numbers: 1.1.1.165 (2-alkyn-1-ol dehydrogenase)

The same reaction in each source database:
- KEGG R03963 (2-butyne-1,4-diol:NAD+ 1-oxidoreductase): 2-Butyne-1,4-diol + NAD+ <=> 4-Hydroxy-2-butynal + NADH + H+
- MetaCyc 2-ALKYN-1-OL-DEHYDROGENASE-RXN: NAD+ + 2-butyne-1,4-diol = NADH + H+ + 4-hydroxy-2-butynal
- Rhea 19101: 2-butyne-1,4-diol + NAD(+) = 4-hydroxy-2-butynal + NADH + H(+)
- ModelSEED rxn02785 (2-Butyne-1,4-diol:NAD+ 1-oxidoreductase; 2-alkyn-1-ol dehydrogenase; 2-butyne-1,4-diol:NAD+ 1-oxidoreductase; R03963): NAD + 2-Butyne-1,4-diol = NADH + H+ + 4-Hydroxy-2-butynal
